Caption: Up- and downregulation of differentially expressed proteins in lignin biosynthesis pathway in dw-1. PAL, phenylalanine ammonia-lyase; 4CL, 4-coumaroyl-CoA ligase; HCT, hydroxycinnamoyl CoA: shikimate hydroxycinnamoyl transferase; CCR, cinnamoyl-CoA reductase; CAD, cinnamyl alcohol dehydrogenase; COMT I, caffeic acid O-methyltransferase of class I
Paper: RNA-Seq Transcriptomics and iTRAQ Proteomics Analysis Reveal the Dwarfing Mechanism of Blue Fescue (Festuca glauca). Yong Zhang, et al. Plants (Basel). 2024 Dec;13(23). PMC11644805, F7
Pathway figure: Up- and downregulation of differentially expressed proteins in lignin biosynthesis pathway in dw-1
